L-fucose degradation in Shigella dysenteriae serotype 1 (strain Sd197)

Class: Carbohydrate degradation

Sub-pathway: L-lactaldehyde and glycerone phosphate from L-fucose
Step 1 of 3: L-fucose isomerase, gene fucI (SDY_3020), UniProt Q32CB6, EC 5.3.1.25
  L-fucose = L-fuculose [RHEA:17233]
  Cofactors: Mn(2+)
  Location: Cytoplasm
  Function: Converts the aldose L-fucose into the corresponding ketose L-fuculose.
  Evidence for the pathway: by sequence model
